EC 1.14.13.93: (+)-abscisic acid 8'-hydroxylase (BRENDA)
Synonyms: (+)-abscisic acid 8'-hydroxylase, (+)ABA 8'-hydroxylase, ABA 8'-hydroxylase, ABA 8-hydroxylase, ABA-8'-hydroxylase, ABA-8-OH, ABA8'OH-1, ABA8'OH1-A, ABA8'OH1-B, ABA8'OH1-D, ABAH, ABAQ 8’-hydroxylase, abscisic acid 8'-hydroxylase, CYP707A, CYP707A1, CYP707A2, CYP707A3, CYP707A4